Reaction: 3 Hydroxyphenylnonanoyl CoA (MNXM1092460) = Phenyl nona 2 enoyl CoA (MNXM1094012) + H2O (WATER)
Not balanced or not checked.
Compounds:
- 3 Hydroxyphenylnonanoyl CoA (MNXM1092460; biggM:R_3hpnonacoa)
- Phenyl nona 2 enoyl CoA (MNXM1094012; biggM:pnona2coa)
- H2O (WATER; mnx:WATER), H2O, charge 0, SMILES [H]O[H]

The same reaction in each source database:
- BiGG: H2O H2O + Phenyl nona 2 enoyl CoA = 3 Hydroxyphenylnonanoyl CoA

Names: 3 hydroxyacyl Coa dehydratase 3R 3 hydroxyphenylnonanoyl CoA

Source identifiers: BiGG RECOAH12
MetaNetX MNXR162520
